Organism: Homo sapiens
Source: PhosphoSitePlus regulatory sites

Modified sites with a known effect (3):
- K10 sumoylation: MFDPVPVkQEAMDPV | function: molecular association, regulation | process: transcription, inhibited | PMID 15684403
- K198 sumoylation: PISQKKIkIEPGIEP | function: molecular association, regulation | process: transcription, inhibited | PMID 15684403
- S250 phosphorylation: KRPLPVEsPDTQRKR | function: molecular association, regulation | process: transcription, inhibited | other binding: DNA (induced) | PMID 25659434

Protein: KLF3 (KLF transcription factor 3)
Protein type: C2H2-type zinc finger protein; DNA-binding; Transcription factor
UniProt: P57682
